MNXR145040: Glucarate dehydratase

Reaction: D-glucarate (MNXM1107695) = 5-dehydro-4-deoxy-D-glucarate (MNXM854) + H2O (WATER)
Mass and charge balanced.
Compounds:
- D-glucarate (MNXM1107695; chebi:30612), C6H8O8, charge -2, SMILES O=C([O-])[C@@H](O)[C@@H](O)[C@H](O)[C@@H](O)C(=O)[O-]
- 5-dehydro-4-deoxy-D-glucarate (MNXM854; chebi:42819), C6H6O7, charge -2, SMILES O=C([O-])C(=O)C[C@H](O)[C@@H](O)C(=O)[O-]
- H2O (WATER; mnx:WATER), H2O, charge 0, SMILES [H]O[H]
EC numbers: 4.2.1.40 (glucarate dehydratase)

The same reaction in each source database:
- BiGG GLCRD (Glucarate dehydratase): 5-Dehydro-4-deoxy-D-glucarate + H2O H2O = D-Glucarate
- BiGG GLCRD_1 (Glucarate dehydratase): H2O H2O + 5 Dehydro 4 deoxy D glucarate C6H6O7 = D-Glucarate
- KEGG R02752 (D-glucarate hydro-lyase): D-Glucarate <=> 5-Dehydro-4-deoxy-D-glucarate + H2O
- MetaCyc GLUCARDEHYDRA-RXN: D-glucarate => 5-dehydro-4-deoxy-D-glucarate + H2O
- Rhea 14573: D-glucarate = 5-dehydro-4-deoxy-D-glucarate + H2O
- SABIO-RK 2632: D-Glucarate = H2O + 5-Dehydro-4-deoxy-D-glucarate
- ModelSEED rxn01989 (D-Glucarate hydro-lyase; D-glucarate dehydratase; D-glucarate hydro-lyase; D-glucarate hydro-lyase (5-dehydro-4-deoxy-D-glucarate-forming); R02752; glucarate dehydratase): D-Glucarate = H2O + 5-Dehydro-4-deoxy-D-glucarate
- ModelSEED rxn32232 (D-Glucarate hydro-lyase; rxn732_p): Glucarate = H2O + 5-Dehydro-4-deoxy-D-glucarate
- ModelSEED rxn32235 (D-Glucarate hydro-lyase; rxn732_m): Glucarate = H2O + 5-Dehydro-4-deoxy-D-glucarate
- ModelSEED rxn32244 (D-Glucarate hydro-lyase; rxn732_v): Glucarate = H2O + 5-Dehydro-4-deoxy-D-glucarate
